all-trans-retinol--[retinol-binding protein] + 1,2-dihexadecanoyl-sn-glycero-3-phosphocholine = apo--[retinol-binding protein] + all-trans-retinyl hexadecanoate + 2-hexadecanoyl-sn-glycero-3-phosphocholine
Rhea reaction RHEA:56244

Left side:
- all-trans-retinol--[retinol-binding protein]: GENERIC:14428; reactive part all-trans-retinol (CHEBI:17336); reactive part an L-alpha amino acid residue (CHEBI:83228)
- 1,2-dihexadecanoyl-sn-glycero-3-phosphocholine: CHEBI:72999; formula C40H80NO8P, charge 0; SMILES CCCCCCCCCCCCCCCC(=O)OC[C@H](COP(=O)([O-])OCC[N+](C)(C)C)OC(=O)CCCCCCCCCCCCCCC
Right side:
- apo--[retinol-binding protein]: GENERIC:14426; reactive part an L-alpha amino acid residue (CHEBI:83228)
- all-trans-retinyl hexadecanoate [all-trans-retinyl palmitate]: CHEBI:17616; formula C36H60O2, charge 0; SMILES CCCCCCCCCCCCCCCC(=O)OC/C=C(C)/C=C/C=C(C)/C=C/C1=C(C)CCCC1(C)C
- 2-hexadecanoyl-sn-glycero-3-phosphocholine [2-palmitoyl-sn-glycero-3-phosphocholine]: CHEBI:76078; formula C24H50NO7P, charge 0; SMILES CCCCCCCCCCCCCCCC(=O)O[C@H](CO)COP(=O)([O-])OCC[N+](C)(C)C
Reaction SMILES (left to right): CC1=C(/C=C/C(C)=C/C=C/C(C)=C/CO)C(C)(C)CCC1.*N[C@@H](*)C(*)=O.CCCCCCCCCCCCCCCC(=O)OC[C@H](COP(=O)([O-])OCC[N+](C)(C)C)OC(=O)CCCCCCCCCCCCCCC>>*N[C@@H](*)C(*)=O.CCCCCCCCCCCCCCCC(=O)OC/C=C(C)/C=C/C=C(C)/C=C/C1=C(C)CCCC1(C)C.CCCCCCCCCCCCCCCC(=O)O[C@H](CO)COP(=O)([O-])OCC[N+](C)(C)C
Status: approved, chemically balanced.
Gene Ontology function: GO:0047173 phosphatidylcholine-retinol O-acyltransferase activity
Specific form of: all-trans-retinol--[retinol-binding protein] + a 1,2-diacyl-sn-glycero-3-phosphocholine = apo--[retinol-binding protein] + an all-trans-retinyl ester + a 2-acyl-sn-glycero-3-phosphocholine (RHEA:17469)

Enzymes curated in Swiss-Prot (4 proteins, 4 organisms):
- Mus musculus (Mouse): Lrat, Lecithin retinol acyltransferase (Q9JI60; physiological direction left-to-right; experimental; PMID:20628054)
- Bos taurus (Bovine): LRAT, Lecithin retinol acyltransferase (Q9BGL2; physiological direction left-to-right; by similarity)
- Homo sapiens (Human): LRAT, Lecithin retinol acyltransferase (O95237; physiological direction left-to-right; by similarity)
- Rattus norvegicus (Rat): Lrat, Lecithin retinol acyltransferase (Q9JI61; physiological direction left-to-right; by similarity)

Literature: PMID:20628054
